MNXR203441: reaction in the MetaNetX namespace

Reaction: 2-oxoglutarate (MNXM1368744) + H(+) (MNXM1) + O2 (MNXM735438) + chloride (MNXM735978) + dGMP (MNXM736654) = CO2 (MNXM13) + 2'-Cl-dGMP (MNXM1411812) + succinate (MNXM25) + H2O (WATER)
Mass and charge balanced.
Compounds:
- 2-oxoglutarate (MNXM1368744; chebi:16810), C5H4O5, charge -2, SMILES O=C([O-])CCC(=O)C(=O)[O-]
- H(+) (MNXM1; mnx:PROTON), H, charge 1, SMILES [H+]
- O2 (MNXM735438; chebi:15379), O2, charge 0, SMILES O=O
- chloride (MNXM735978; chebi:17996), Cl, charge -1, SMILES [Cl-]
- dGMP (MNXM736654; chebi:57673), C10H12N5O7P, charge -2, SMILES NC1=NC2=C(N=CN2[C@H]2C[C@H](O)[C@@H](COP(=O)([O-])[O-])O2)C(=O)N1
- CO2 (MNXM13; chebi:16526), CO2, charge 0, SMILES O=C=O
- 2'-Cl-dGMP (MNXM1411812; chebi:231722), C10H11ClN5O7P, charge -2, SMILES NC1=NC2=C(N=CN2[C@@H]2O[C@H](COP(=O)([O-])[O-])[C@@H](O)[C@H]2Cl)C(=O)N1
- succinate (MNXM25; chebi:30031), C4H4O4, charge -2, SMILES O=C([O-])CCC(=O)[O-]
- H2O (WATER; mnx:WATER), H2O, charge 0, SMILES [H]O[H]

The same reaction in each source database:
- Rhea 81835: dGMP + chloride + 2-oxoglutarate + O2 + H(+) = 2'-Cl-dGMP + succinate + CO2 + H2O
